F igure  1.—
Understanding the Evolution of Defense Metabolites in Arabidopsis thaliana Using Genome-wide Association Mapping. Eva K. F. Chan, et al. Genetics. 2010 Jul;185(3):991-1007. PMC2907214, F1

GSL biosynthesis and cloned QTL. Arrows show the known and predicted steps for GSL biosynthesis with the gene name for each biochemical reaction within the arrow. For undetected intermediate compounds, only chemical names are provided; for detected compounds, both the structure and chemical name are provided. The position of known genetic loci controlling biosynthetic variation is shown in bold italics. (A) The pathway and genes responsible for the production of the core GSL structure from tryptophan (indolic GSL) and methionine (aliphatic GSL). (B) Chain elongation cycle for aliphatic GSL production. Each reaction cycle adds a single carbon to a 2-oxo-acid, which is then transaminated to generate homomethionine for aliphatic GSL biosynthesis. The GSL.Elong QTL alters this cycle through variation at the MAM1, MAM2, and MAM3 genes that leads to differential GSL structure and content (; ). (C) Aliphatic GSL side chain modification within the Bay-0 × Sha RIL population. Side-chain modification is controlled by variation at the GSL.ALK QTL via cis-eQTL at the AOP2 and AOP3 genes (). The Cvi and Sha accessions express AOP2 to produce alkenyl GSL. In contrast, the Ler and Bay-0 accessions express AOP3 to produce hydroxyl GSL. Col-0 is null for both AOP2 and AOP3, producing only the precursor methylsulfinyl GSL (; ). The GSL.OX QTL appear to be controlled by cis-eQTL regulating flavin-monoxygenase enzymes (GS-OX1 to 5) that oxygenate a methylthio to methylsulfinyl GSL (; ). The GSL.OH QTL is a cis-eQTL in the GS-OH gene, which encodes the enzyme for the oxygenation reaction ().

Automatic matches of the figure's words to Homo sapiens gene names (unchecked): GSTM4, GSTA5, GSTM1, GSTA1, GSTP1, GSTK1, GSTM5, GSTM3, MAML2, SGTA, GSTA4, GSTO1, GSTO2, F11, GSTA2, GSTA3, F10, GSTT2, GSTT2B, F9, GSTM2, GSTZ1
